MNXR169877: reaction in the MetaNetX namespace

Reaction: reduced [NADPH--hemoprotein reductase] (MNXM1090405) + (9Z,12Z)-octadecadienoate (MNXM1108069) + O2 (MNXM735438) = oxidized [NADPH--hemoprotein reductase] (MNXM1090406) + (13R)-hydroxy-(9Z,11E)-octadecadienoate (MNXM731545) + H2O (WATER)
Not balanced or not checked.

The same reaction in each source database:
- Rhea 52500: (9Z,12Z)-octadecadienoate + reduced [NADPH--hemoprotein reductase] + O2 = (13R)-hydroxy-(9Z,11E)-octadecadienoate + oxidized [NADPH--hemoprotein reductase] + H2O + H(+)
